Organism: Homo sapiens

Ligands in cell-cell communication lists:
1. CD209 (CD209 antigen): listed by Cellinker (via LIANA), ConnectomeDB2025, ICELLNET (via LIANA), ICELLNET v2, NicheNet v2, connectomeDB2020; Cell adhesion; plasma membrane ligand; PMID 11257134, 10721994
2. CLEC4M (C-type lectin domain family 4 member M): listed by ConnectomeDB2025, ICELLNET v2; most lists have ligand and receptor the other way round; Cell adhesion; PMID 11257134
3. ITGAL+ITGB2: listed by CellPhoneDB (via LIANA), ICELLNET (via LIANA)
4. ITGB2 (Integrin beta-2): listed by NicheNet v2; most lists have ligand and receptor the other way round

Receptor: ICAM3
Protein name: Intercellular adhesion molecule 3